EC 3.4.21.53: Endopeptidase La (BRENDA) (part 4 of 15)
Reaction: hydrolysis of proteins in presence of ATP

Substrates and products (continued):
- FITC casein + H2O -> ?; Homo sapiens [Granot 2007]
- FITC casein + H2O -> ? (presence of ATP stimulates reaction 10fold); Thermoplasma acidophilum [Besche 2004b]
- FITC-casein + H2O -> ?; Homo sapiens [Lu 2007]
- FlhC + H2O -> ?; Proteus mirabilis [Tsilibaris 2006]
- FlhD + H2O -> ?; Proteus mirabilis [Tsilibaris 2006]
- fluorogenic peptide S3 + H2O -> ?; Escherichia coli [Thomas-Wohlever 2002]
- Fluorogenic peptides + H2O -> ?; Escherichia coli [Waxman 1985, Goldberg 1987, Goldberg 1994]
- FRETN 89-98 + H2O -> ?; Homo sapiens [Fishovitz 2017]
- FRETN 89-98 + H2O -> ? (peptide-based substrate containing the Y(NO2)-Abz internal fluorescence quenching pair and peptide sequence RGITCSGRQK, also substrate for human protease ClpXP; product: cleavage of the peptide at Cys-Ser); Homo sapiens [Fishovitz 2011]
- FRETN 89-98Abu + H2O -> ? (peptide-based substrate containing the Y(NO2)-Abz internal fluorescence quenching pair and peptide sequence RGIT-Abu-SGRQK, no substrate for human protease ClpXP); Homo sapiens [Fishovitz 2011]
- FRQYPRLQGGFVWDW + H2O -> ? (degraded at rates within 30% of the F-QLRSLNGEWRFAWFPAPEAV-Q peptide); Escherichia coli [Gur 2008]
- FVWDWVDQSLIKYDE + H2O -> ? (very slow degradation); Escherichia coli [Gur 2008]
- GFP-titinI27-sul20C + H2O -> ? (when degradation initiated at the N-terminus, the full-length substrate disappears about 10fold more rapidly than when degradation initiated at the C-terminus); Escherichia coli [Gur 2012]
- Gln-Ala-Ala-Phe-p-nitroanilide + H2O -> ? (preferred substrate); Mycolicibacterium smegmatis [Roudiak 1998]
- Globin + H2O -> ?; Escherichia coli [Waxman 1982, Larimore 1982, Goldberg 1985, Waxman 1986, Menon 1987c, Goldberg 1994, Goldberg 1992]
- Globin + H2O -> ? (beta-globin); Escherichia coli [Menon 1987a]
- Glu-Ala-Ala-Phe-4-methoxy-2-naphthylamide + H2O -> Glu-Ala-Ala-Phe + 4-methoxy-2-naphthylamine; Homo sapiens [Garcia-Nafria 2010]
- Glucagon + H2O -> Hydrolyzed glucagon; Escherichia coli [Waxman 1982, Goldberg 1985, Menon 1987a, Goldberg 1994]
- Glucagon + H2O -> Hydrolyzed glucagon (cleavage sites: Leu6-Cys(SO3H), Leu17-Val, Ala14-Leu, Val18-Cys(SO3H)); Escherichia coli [Maurizi 1987]
- glutaryl-AAF-4-methoxy-beta-naphthylamide + H2O -> glutaryl-L-Ala-L-Ala-L-Phe + 4-methoxy-2-naphthylamine (preferred substrate); Brevibacillus thermoruber, Brevibacillus thermoruber WR-249 [Lee 2004a]
- Glutaryl-Ala-Ala-Ala-methoxynaphthylamide + H2O -> Glutaryl-Ala-Ala-Ala + methoxynaphthylamine (hydrolyzed at 3-4% the rate of glutaryl-Ala-Ala-Phe-methoxynaphthylamide); Escherichia coli [Waxman 1985, Goldberg 1994]
- glutaryl-Ala-Ala-Phe-4-methoxy-beta-naphthylamide + H2O -> ?; Thermococcus kodakarensis, Methanobrevibacter smithii, Methanobrevibacter smithii ATCC 35061 [Fukui 2002, Pei 2016]
- Glutaryl-Ala-Ala-Phe-methoxynaphthylamide + H2O -> Glutaryl-Ala-Ala-Phe + methoxynaphthylamine; Escherichia coli [Goldberg 1985, Menon 1987b, Fischer 1993, Sonezaki 1994, Goldberg 1994, Goldberg 1992]
- Glutaryl-Ala-Ala-Phe-methoxynaphthylamide + H2O -> Glutaryl-Ala-Ala-Phe + methoxynaphthylamine (fluorogenic peptide, 0.3 mM); Escherichia coli [Waxman 1985]
- Glutaryl-Gly-Gly-Pro-methoxynaphthylamide + H2O -> Glutaryl-Gly-Gly-Pro + methoxynaphthylamine (hydrolyzed at 6% the rate of glutaryl-Ala-Ala-Phe-methoxynaphthylamide); Escherichia coli [Waxman 1985, Goldberg 1994]
- heat shock sigma factor 32 + H2O -> ? (degraded by synergistic action of lon, Clp and HflB); Escherichia coli [Tsilibaris 2006]
- HemA + H2O -> ? (conditional proteolysis mediated by lon and ClpAP); Salmonella enterica subsp. enterica serovar Typhimurium [Tsilibaris 2006]
- hemoglobin A + H2O -> ? (can degrade unfolded human hemoglobin A at 70°C either in presence or absence of ATP, at 37°C only in presence of ATP); Thermococcus kodakarensis [Fukui 2002]
- HilA + H2O -> ? (mediates proteolysis of the central transcription regulatory factor HilA, which controls the correct timing for the expression of virulence genes necessary for host invasion); Salmonella enterica subsp. enterica serovar Typhimurium, Brucella abortus [Lee 2008]
- HilC + H2O -> ?; Salmonella enterica subsp. enterica serovar Typhimurium [Tsilibaris 2006]
- HilD + H2O -> ?; Salmonella enterica subsp. enterica serovar Typhimurium [Tsilibaris 2006]
- homoserine trans-succinylase + H2O -> ? (degraded by synergistic action of lon, ClpYQ, ClpXP and/or ClpAP); Escherichia coli [Tsilibaris 2006]
- HQWRGDFQFNISRYS + H2O -> ? (degraded at rates within 30% of the F-QLRSLNGEWRFAWFPAPEAV-Q peptide); Escherichia coli [Gur 2008]
- HrpG + H2O -> ? (the degradation tag is located at the N-terminus of the substrate); Xanthomonas citri pv. citri [Zhou 2018]
- HrpR + H2O -> ?; Pseudomonas syringae [Tsilibaris 2006]
- HSP60 + H2O -> ? (i.e. heat shock protein 60, displays an oxidation index greater than 1 and accumulates in mitochondria lacking pim1 activity); Saccharomyces cerevisiae [Bayot 2010]
- human alphaA-crystallin + H2O -> ? (Lon recognizes conserved determinants in the folded alpha-crystallin domain itself); Escherichia coli [Bissonnette 2010]
- human alphaB-crystallin + H2O -> ? (Lon recognizes conserved determinants in the folded alpha-crystallin domain itself); Escherichia coli [Bissonnette 2010]
- human titin + H2O -> ?; Escherichia coli [Gur 2009]
- hydroxyacyl-coenzyme A dehydrogenase + H2O -> ?; Homo sapiens [Omi 2008]
- HYPNHPLWYTLCDRY + H2O -> ? (degraded at rates within 50% of the F-QLRSLNGEWRFAWFPAPEAV-Q peptide); Escherichia coli [Gur 2008]
- IbpA + H2O -> ? (i.e. Escherichia coli small heat shock protein A. Lon degrades purified IbpA substantially more slowly than purified IbpB, which is a consequence of differences in maximal Lon degradation rates and not in substrate affinity. IbpB stimulates Lon degradation of IbpA both in vitro and in vivo. The variable N- and C-terminal tails of the Ibps contain critical determinants that control the maximal rate of Lon degradation); Escherichia coli [Bissonnette 2010]
- IbpB + H2O -> ? (i.e. Escherichia coli small heat shock protein B. Lon degrades purified IbpA substantially more slowly than purified IbpB, which is a consequence of differences in maximal Lon degradation rates and not in substrate affinity.The variable N- and C-terminal tails of the Ibps contain critical determinants that control the maximal rate of Lon degradation); Escherichia coli [Bissonnette 2010]
- Ig2 + H2O -> ?; Meiothermus taiwanensis [Su 2016]
- Ilv5 + H2O -> ? (i.e. ketol acid reductoisomerase, displays an oxidation index greater than 1 and accumulates in mitochondria lacking pim1 activity); Saccharomyces cerevisiae [Bayot 2010]
- lambda phage DNA + H2O -> ?; Homo sapiens [Botos 2003]
- lambda phage N protein + H2O -> ?; Escherichia coli, Homo sapiens [Hilliard 1998, Fishovitz 2011]
- lambda phage N protein + H2O -> ? (generation of a panel of fluorescent peptides based on the cleavage profile of substrate lambda phage N protein indicates that protease Lon recognizes numerous discontinouos substrate determinants throughout lambda N protein to achieve substrate promiscuity); Escherichia coli [Patterson-Ward 2009]
- LasI + H2O -> ? (hydrolytic degradation); Pseudomonas aeruginosa [Takaya 2008]
- LLIRGVNRHEHHPLH + H2O -> ? (degraded at rates within 50% of the F-QLRSLNGEWRFAWFPAPEAV-Q peptide); Escherichia coli [Gur 2008]
- Lpd1 + H2O -> ? (i.e. dihydrolipoamide dehydrogenase E3 component of pyruvate dehydrogenase complex, displays an oxidation index greater than 1 and accumulates in mitochondria lacking pim1 activity); Saccharomyces cerevisiae [Bayot 2010]
- LRAGENRLAVMVLRW + H2O -> ? (degraded at rates within 50% of the F-QLRSLNGEWRFAWFPAPEAV-Q peptide); Escherichia coli [Gur 2008]
- LTEAKHQQQFFQFRL + H2O -> ? (degraded at rates within 50% of the F-QLRSLNGEWRFAWFPAPEAV-Q peptide); Escherichia coli [Gur 2008]
- maltose-binding protein-SulA + H2O -> ?; Escherichia coli [Kuroda 2006]
- MarA + H2O -> ?; Escherichia coli [Tsilibaris 2006]
- MazE antitoxin + H2O -> ?; Escherichia coli [Tsilibaris 2006]
- mDHFR protein + H2O -> ? (sul20C-tagged protein, degradation); Escherichia coli [Gur 2012]
- mDHFR protein + H2O -> ? (tittinI27-fusion and sul20C-tagged protein, to direct Lon degradation of a titinI27 domain, either the N or C terminus of this protein is fused to amino acids 3-93 of Escherichia coli beta-galactosidase, an unstructured sequence that contains the b20 degron, degradation); Escherichia coli [Gur 2012]
- Melittin + H2O -> ?; Escherichia coli [Andrianova 2014]
- Melittin + H2O -> ? (isolated proteolytic domain exhibits almost no activity toward casein, but hydrolyzes peptide substrates); Escherichia coli, Escherichia coli MH-1 [Rasulova 1998]
- Methylglobin + H2O -> ?; Rattus norvegicus [Desautels 1982]
- Methylglobin + H2O -> ? (methyl-apohemoglobin); Escherichia coli [Larimore 1982]
- MetR + H2O -> ? (a protein of the MetR regulon); Escherichia coli [Arends 2018]
- Mgm101 + H2O -> ? (a yeast mitochondrial protein. The substrate is protected from degradation when bound to a nucleic acid); Homo sapiens, Saccharomyces cerevisiae, Saccharomyces cerevisiae ATCC 204508 [Kunova 2017]
- misfolded protein + H2O -> ?; Campylobacter jejuni, Campylobacter jejuni NCTC 11168 [Cohn 2007]
- mitochondrial processing peptidase alpha subunit + H2O -> ? (human lon initiates substrate cleavage at surface exposed sites, lon degrades mitochondrial processing peptidase alpha subunit only when it is folded); Homo sapiens [Lee 2006b]
- mitochondrial processing peptidase alpha subunit + H2O -> ? (is degraded only when it is folded, trypsin-resistant and competent for assembly into an active enzyme); Homo sapiens [Lee 2008]
- mitochondrial processing peptidase alpha-subunit + H2O -> ?; Saccharomyces cerevisiae [Ondrovicova 2005]
- MPPalpha + H2O -> ? (mitochondrial processing peptidase alpha-subunit (MPPalpha), to show that mitochondrial Lon also degrades folded proteins and initiates substrate cleavage non-processively. Two mitochondrial substrates with known or homology-derived three-dimensional structures are used); Homo sapiens, Saccharomyces cerevisiae [Ondrovicova 2005]
- Mrp20 + H2O -> ? (i.e. mitochondrial subunit of the large ribosomal particle, displays an oxidation index greater than 1 and accumulates in mitochondria lacking pim1 activity); Saccharomyces cerevisiae [Bayot 2010]
- MrpL32 + H2O -> ? (human MrpL32, a component of the 39S large subunit of the mitochondrial ribosome. The substrate is protected from degradation when bound to a nucleic acid); Homo sapiens [Kunova 2017]
- MWRMSGIFRDVSLLH + H2O -> ? (degraded at rates within 50% of the F-QLRSLNGEWRFAWFPAPEAV-Q peptide); Escherichia coli [Gur 2008]
- N-glutaryl-alanylalanylphenylalanyl-3-methoxynaphthylamide + H2O -> ? (fluorogenic petide); Escherichia coli [Hilliard 1998]
- N-succinyl-LLVY-7-amido-4-methylcoumarin + H2O -> N-succinyl-L-leucyl-L-leucine + Val-Tyr-7-amido-4-methylcoumarin + N-succinyl-L-leucine + Leu-Val-Tyr-7-amido-4-methylcoumarin (no cleavage of bond between Y and 7-amido-4-methylcoumarin); Thermoplasma acidophilum [Besche 2004b]
- native aconitase + H2O -> ? (degradation at a lower efficiency than oxidized aconitase); Homo sapiens [Ngo 2007]
- oxidized aconitase + H2O -> ? (oxidatively modified proteins and unfolded peptides are good substrates for proteolysis by lon); Homo sapiens [Ngo 2007]
- Oxidized insulin B-chain + H2O -> Hydrolyzed insulin B-chain (cleavage sites); Escherichia coli [Maurizi 1987, Goldberg 1994]
- Pancreatic polypeptide + H2O -> ?; Escherichia coli [Goldberg 1985]
- Parathyroid hormone + H2O -> ?; Escherichia coli [Goldberg 1985, Menon 1987a]
- PasA + H2O -> ?; Escherichia coli [Tsilibaris 2006]
- Pdb1 + H2O -> ? (i.e. pyruvate dehydrogenase E1component subunit beta, displays an oxidation index greater than 1 and accumulates in mitochondria lacking pim1 activity); Saccharomyces cerevisiae [Bayot 2010]
- PemI + H2O -> ?; Escherichia coli [Tsilibaris 2006]
- PMP70 + H2O -> ?; Homo sapiens [Omi 2008]
- polymerase gamma + H2O -> ?; Homo sapiens [Ngo 2007]
- PpuR + H2O -> ?; Pseudomonas putida, Pseudomonas putida WCS358 [Bertani 2007]
- PR65/A-ssrA + H2O -> ? (ssrA-fusion protein); Escherichia coli [Sivertsson 2019]
- Pro-His-Pro-Phe-His-Leu-Leu-Val-Tyr + H2O -> ? (nonapeptide related to equine angiotensinogen); Escherichia coli [Goldberg 1985]
- PTS1 protein + H2O -> ?; Homo sapiens [Omi 2008]
- QLRSLNGEWRFAWFPAPEAV + H2O -> QLRSLNG + EWRFAWFPAPEAV (variant of the I27 domain of human titin containing aspartic acids in place of both wild-type cysteines and fused with residues 49-68 of beta-galactosidase fragment 3-93); Escherichia coli [Gur 2008]
- Rcs + H2O -> ?; Escherichia coli [Lee 2008]
- RcsA + H2O -> ?; Escherichia coli, Mycolicibacterium smegmatis [Roudiak 1998, Rotanova 2006]
- RelB antitoxin + H2O -> ?; Escherichia coli [Tsilibaris 2006]
- ribosomal L13 protein + H2O -> ?; Escherichia coli [Tsilibaris 2006]
- ribosomal L9 protein + H2O -> ?; Escherichia coli [Tsilibaris 2006]
- ribosomal S2 protein + H2O -> ?; Escherichia coli [Tsilibaris 2006]
- ribosomal S2 protein + H2O -> ? (degradation of S2 protein occurs in a processive manner. P1 and P3 sites of cleavage products are predominantly occupied by hydrophobic residues); Escherichia coli [Nishii 2005]
- ribosomal S2 protein + H2O -> ? (major lon cleavages sites within the bacterial S2 ribosomal protein located at the interior of the molecule); Escherichia coli [Lee 2006b]
- ribulose-1,5-bisphosphate carboxylase/oxygenase + H2O -> ? (RubiscoTK); Thermococcus kodakarensis [Fukui 2002]
- RMVQRDRNHPSVIIW + H2O -> ? (degraded at rates within 50% of the F-QLRSLNGEWRFAWFPAPEAV-Q peptide); Escherichia coli [Gur 2008]
- RNA -> ? (mitochondrial lon binds preferentially to single-stranded RNA in a sequence-dependent manner); Homo sapiens [Lee 2006b]
- RWDLPLSDMYTPYVF + H2O -> ? (degraded at rates within 50% of the F-QLRSLNGEWRFAWFPAPEAV-Q peptide); Escherichia coli [Gur 2008]
- RWLPAMSERVTRMVQ + H2O -> ? (degraded at rates within 50% of the F-QLRSLNGEWRFAWFPAPEAV-Q peptide); Escherichia coli [Gur 2008]
- RWQFNRQSGFLSQMW + H2O -> ? (degraded considerably faster than the F-QLRSLNGEWRFAWFPAPEAV-Q peptide); Escherichia coli [Gur 2008]
- S1 peptide + H2O -> ? (decapeptide S1 containing the amino acid residues 89-98 of the bacteriophage lambdaN transcription anti-termination factor, and a fluorescence donor-acceptor pair); Escherichia coli [Lee 2006b]
- sigma factor G + H2O -> ? (lonA); Bacillus subtilis [Tsilibaris 2006]
- sigma factor H + H2O -> ? (lonA); Bacillus subtilis [Tsilibaris 2006]
- SMC protein + H2O -> ? (lonA); Bacillus subtilis [Tsilibaris 2006]
- Sod2 + H2O -> ? (i.e. mitochondrial superoxide dismutase, displays an oxidation index greater than 1 and accumulates in mitochondria lacking pim1 activity); Saccharomyces cerevisiae [Bayot 2010]
- SoxS + H2O -> ?; Escherichia coli [Tsilibaris 2006]
- StAR + H2O -> ? (steroidogenic acute regulatory protein (StAR), to show that mitochondrial Lon also degrades folded proteins and initiates substrate cleavage non-processively. Two mitochondrial substrates with known or homology-derived three-dimensional structures are used); Homo sapiens, Saccharomyces cerevisiae [Ondrovicova 2005]
- steroidogenic acute regulatory protein + H2O -> ?; Saccharomyces cerevisiae, Homo sapiens [Ondrovicova 2005, Granot 2007]
- steroidogenic acute regulatory protein + H2O -> ? (human lon initiates substrate cleavage at surface exposed sites); Homo sapiens [Lee 2006b]
- steroidogenic acute regulatory protein + H2O -> ? (i.e. StAR protein, an endogenous substrate); Homo sapiens [Fishovitz 2011]
- StpA + H2O -> ?; Escherichia coli [Tsilibaris 2006]
- Suc-Phe-Leu-Phe-SBzl + H2O -> ? (a N-substituted tripeptide substrate); Escherichia coli [Andrianova 2014]
- Succinyl-Ala-Ala-Phe-methoxynaphthylamide + H2O -> Succinyl-Ala-Ala-Phe + methoxynaphthylamine (best substrate); Escherichia coli [Waxman 1985, Goldberg 1994]
- Succinyl-Ala-Ala-Phe-methoxynaphthylamide + H2O -> Succinyl-Ala-Ala-Phe + methoxynaphthylamine (hydrolyzed at 137% the rate of glutaryl-Ala-Ala-Phe-methoxynaphthylamide); Escherichia coli [Goldberg 1994]
- succinyl-FLF-4-methoxy-beta-naphthylamide + H2O -> succinyl-FLF + 4-methoxy-beta-naphthylamine; Brevibacillus thermoruber, Brevibacillus thermoruber WR-249 [Lee 2004a]
- Succinyl-Phe-Ala-Phe-methoxynaphthylamide + H2O -> Succinyl-Phe-Ala-Phe + methoxynaphthylamine; Escherichia coli, Homo sapiens [Goldberg 1985, Menon 1987b, Modha 1990, Wang 1993, Goldberg 1994]
- Succinyl-Phe-Ala-Phe-methoxynaphthylamide + H2O -> Succinyl-Phe-Ala-Phe + methoxynaphthylamine (fluorogenic peptide, hydrolyzed at 75% the rate of glutaryl-Ala-Ala-Phe-methoxynaphthylamide); Escherichia coli [Waxman 1985]
- succinyl-Phe-Leu-Phe-4-methoxy-beta-naphthylamide + H2O -> ?; Thermococcus kodakarensis, Methanobrevibacter smithii, Methanobrevibacter smithii ATCC 35061 [Fukui 2002, Pei 2016]
- SulA + H2O -> ?; Escherichia coli [Nishii 2002, Nishii 2005, Rotanova 2006, Tsilibaris 2006, Brown 2018, Arends 2018]
- SulA + H2O -> ? (i.e. cell division inhibitor); Borreliella burgdorferi [Coleman 2009]
- TFAM + H2O -> ? (only DNA-free TFAM is a substrate for human mitochondrial Lon. The substrate is protected from degradation when bound to a nucleic acid); Homo sapiens [Kunova 2017]
- ThiS-YbeA + H2O -> ? (YbeA is a alpha/beta-knot methyltransferase from Escherichia coli and a deeply 31-knotted protein. Knotted fusion protein ThiS-YbeA is degraded by ClpXP. Process modeling, overview); Escherichia coli [Sivertsson 2019]
- ThiS-YbeA-ssrA + H2O -> ? (low activity, process modeling, overview); Escherichia coli [Sivertsson 2019]
- titin-I27CD + H2O -> ? (variant of the I27 domain of human titin containing aspartic acids in place of both wild-type cysteines); Escherichia coli [Gur 2008]
- titinI27-beta-galactosidase-93 + H2O -> ?; Escherichia coli [Gur 2012]
- titinI27-beta-galactosidase-93-titinI27 + H2O -> ?; Escherichia coli [Gur 2012]
- tmRNA-tagged protein + H2O -> ? (highly purified lon preferentially degrades tmRNA-tagged forms of proteins compared to untagged forms); Escherichia coli [Choy 2007]
- transcription activator SoxS + H2O -> ? (fusion of the C-terminal domain of Rob, which is a transcription activator of the SoxRS/MarA/Rob regulon, to SoxS protects its N-terminus from Lon protease, as Lon's normally rapid degradation of SoxS is blocked in the chimera); Escherichia coli [Griffith 2009]
- Twinkle helicase + H2O -> ? (a human mitochondrial protein. The substrate is not protected from degradation when bound to a nucleic acid. Twinkle is degraded by hLon even in the presence of both ssDNA and dsDNA with either 3' or 5' overhangs); Homo sapiens [Kunova 2017]
- UCH-L1-ssrA + H2O -> ? (ssrA-fusion protein, UCH-L1 is a 52-knotted protein, high activity. In degradation of UCH-L1-ssrA, the degron is located at the C-terminus of the knotted protein. C-terminally tagged UCH-L1-ssrA is not noticeably degraded by ClpXP, while N-terminally tagged ssrA-x-UCH-L1 is degraded by ClpXP. The fact that the C-terminal ssrA-tag is attached directly to beta-strand 6, which is located at the centre of the core beta-sheet structure, may explain the resistance of UCH-L1-ssrA to ClpXP-induced degradation. Mutant UCH-L1-ssrA F162A is stabilised by the mutation, mutant UCH-L1-ssrA F165A is very destabilised); Escherichia coli [Sivertsson 2019]
- Unfolded polypeptides + H2O -> short peptides of 5-15 amino acids (broad specificity); Escherichia coli [Goldberg 1994]
- Y(3-NO2)-RGIT2-aminobutyric acid-SGRQ-K(anthranilamide) + H2O -> Y(3-NO2)-RGIT2-aminobutyrate + SGRQ-K(anthranilamide); Salmonella enterica subsp. enterica serovar Typhimurium [Frase 2006]
- Y(3-NO2)-RGITCSGRQ-K(anthranilamide) + H2O -> Y(3-NO2)-RGITC + SGRQ-K(anthranilamide); Salmonella enterica subsp. enterica serovar Typhimurium, Homo sapiens [Frase 2006]
- YbeA-ssrA + H2O -> ? (YbeA is a alpha/beta-knot methyltransferase from Escherichia coli and a deeply 31-knotted protein. Dimeric YbeA-ssrA (ssrA-tagged fusion protein of YbeA) is degraded rapidly by ClpXP, the rate of ATP-hydrolysis by ClpXP is moderately stimulated during the degradation process. Process modeling, overview); Escherichia coli [Sivertsson 2019]
- YLEDQDMWRMSGIFR + H2O -> ? (degraded at rates within 50% of the F-QLRSLNGEWRFAWFPAPEAV-Q peptide); Escherichia coli [Gur 2008]
- YRGIT-Abu-SGRQK(Bz) + H2O -> ?; Salmonella enterica subsp. enterica serovar Typhimurium [Frase 2007]
- YRGITCSGRQK(benzoic acid amide) + H2O -> ?; Escherichia coli [Vineyard 2006a, Vineyard 2006b]
- YRGITCSGRQK(benzoic acid) + H2O -> ? (S2 peptide); Escherichia coli [Patterson-Ward 2007]
- YRGITCSGRQK-(dansyl) + H2O -> ? (S4 peptide); Escherichia coli [Patterson-Ward 2007]
- YWQAFRQYPRLQGGF + H2O -> ? (degraded considerably faster than the F-QLRSLNGEWRFAWFPAPEAV-Q peptide); Escherichia coli [Gur 2008]

References:
[Waxman 1982] Waxman, L.; Goldberg, A.L. Protease La from Escherichia coli hydrolyzes ATP and proteins in a linked fashion (1982), Proc. Natl. Acad. Sci. USA, 79, 4883-4887.
[Larimore 1982] Larimore, F.S.; Waxman, L.; Goldberg, A.L. Studies of the ATP-dependent proteolytic enzyme, protease La, from Escherichia coli (1982), J. Biol. Chem., 257, 4187-4195.
[Desautels 1982] Desautels, M.; Goldberg, A.L. Demonstration of an ATP-dependent, vanadate-sensitive endoprotease in the matrix of rat liver mitochondria (1982), J. Biol. Chem., 257, 11673-11679.
[Waxman 1985] Waxman, L.; Goldberg, A.L. Protease La, the lon gene product, cleaves specific fluorogenic peptides in an ATP-dependent reaction (1985), J. Biol. Chem., 260, 12022-12028.
[Goldberg 1985] Goldberg, A.L.; Waxman, L. The role of ATP hydrolysis in the breakdown of proteins and peptides by protease La from Escherichia coli (1985), J. Biol. Chem., 260, 12029-12034.
[Waxman 1986] Waxman, L.; Goldberg, A.L. Selectivity of intracellular proteolysis: protein substrates activate the ATP-dependent protease (La) (1986), Science, 232, 500-503.
[Goldberg 1987] Goldberg, A.L.; Menon, A.S.; Goff, S.; Chin, D.T. The mechanism and regulation of the ATP-dependent protease La from Escherichia coli (1987), Biochem. Soc. Trans., 15, 809-811.
[Maurizi 1987] Maurizi, M.R. Degradation in vitro of bacteriophage lambda N protein by Lon protease from Escherichia coli (1987), J. Biol. Chem., 262, 2696-2703.
[Menon 1987a] Menon, A.S.; Waxman, L.; Goldberg, A.L. The energy utilized in protein breakdown by the ATP-dependent protease (La) from Escherichia coli (1987), J. Biol. Chem., 262, 722-726.
[Menon 1987b] Menon, A.S.; Goldberg, A.L. Binding of nucleotides to the ATP-dependent protease La from Escherichia coli (1987), J. Biol. Chem., 262, 14921-14928.
[Menon 1987c] Menon, A.S.; Goldberg, A.L. Protein substrates activate the ATP-dependent protease La by promoting nucleotide binding and release of bound ADP (1987), J. Biol. Chem., 262, 14929-14934.
[Modha 1990] Modha, J.; Weiner, D.P.; Cullis, P.M.; Rivett, A.J. Effects of ATP analogues on the activity of the ion proteinase of Escherichia coli (1990), Biochem. Soc. Trans., 18, 589.
[Wang 1993] Wang, N.; Gottesman, S.; Willingham, M.C.; Gottesman, M.M.; Maurizi, M.R. A human mitochondrial ATP-dependent protease that is highly homologous to bacterial Lon protease (1993), Proc. Natl. Acad. Sci. USA, 90, 11247-11251.
[Fischer 1993] Fischer, H.; Glockshuber, R. ATP hydrolysis is not stoichiometrically linked with proteolysis in the ATP-dependent protease La from Escherichia coli (1993), J. Biol. Chem., 268, 22502-22507.
[Sonezaki 1994] Sonezaki, S.; Konda, A.; Oba, T.; Ishii, Y.; Kato, Y.; Nakayama, H. Overproduction and purification of Lon protease from Escherichia coli using a maltose-binding protein fusion system (1994), Appl. Microbiol. Biotechnol., 42, 313-318.
[Goldberg 1994] Goldberg, A.L.; Moerschell, R.P.; Chung, C.H.; Maurizi, M.R. ATP-dependent protease La (lon) from Escherichia coli (1994), Methods Enzymol., 244, 350-375.
[Goldberg 1992] Goldberg, A.L. The mechanism and functions of ATP-dependent proteases in bacterial and animal cells (1992), Eur. J. Biochem., 203, 9-23.
[Roudiak 1998] Roudiak, S.G.; Seth, A.; Knipfer, N.; Shrader, T.E. The lon protease from Mycobacterium smegmatis: molecular cloning, sequence analysis, functional expression, and enzymatic characterization (1998), Biochemistry, 37, 377-386.
[Thomas-Wohlever 2002] Thomas-Wohlever, J.; Lee, I. Kinetic characterization of the peptidase activity of Escherichia coli lon reveals the mechanistic similarities in ATP-dependent hydrolysis of peptide and protein substrates (2002), Biochemistry, 41, 9418-9425.
[Nishii 2002] Nishii, W.; Maruyama, T.; Matsuoka, R.; Muramatsu, T.; Takahashi, K. The unique sites in SulA protein preferentially cleaved by ATP-dependent Lon protease from Escherichia coli (2002), Eur. J. Biochem., 269, 451-457.
[Rasulova 1998] Rasulova, F.S.; Dergousova, N.I.; Starkova, N.N.; Melnikov, E.E.; Rumsh, L.D.; Ginodman, L.M.; Rotanova, T.V. The isolated proteolytic domain of Escherichia coli ATP-dependent protease Lon exhibits the peptidase activity (1998), FEBS Lett., 432, 179-181.
[Fukui 2002] Fukui, T.; Eguchi, T.; Atomi, H.; Imanaka, T. A membrane-bound archaeal Lon protease displays ATP-independent proteolytic activity towards unfolded proteins and ATP-dependent activity for folded proteins (2002), J. Bacteriol., 184, 3689-3698.
[Botos 2003] Botos, I.; Melnikov, E.E.; Cherry, S.; Tropea, J.E.; Khalatova, A.G.; Rasulova, F.; Dauter, Z.; Maurizi, M.R.; Rotanova, T.V.; Wlodawer, A.; Gustchina, A. The catalytic domain of E.coli Lon protease has a unique fold and a Ser-Lys dyad in the active site (2003), J. Biol. Chem., 279, 8140-8148.
[Hilliard 1998] Hilliard, J.J.; Simon, L.D.; Van Melderen, L.; Maurizi, M.R. PinA inhibits ATP hydrolysis and energy-dependent protein degradation by Lon protease (1998), J. Biol. Chem., 273, 524-527.
[Lee 2004a] Lee, A.Y.; Tsay, S.S.; Chen, M.Y.; Wu, S.H. Identification of a gene encoding Lon protease from Brevibacillus thermoruber WR-249 and biochemical characterization of its thermostable recombinant enzyme (2004), Eur. J. Biochem., 271, 834-844.
[Besche 2004b] Besche, H.; Tamura, N.; Tamura, T.; Zwickl, P. Mutational analysis of conserved AAA+ residues in the archaeal Lon protease from Thermoplasma acidophilum (2004), FEBS Lett., 574, 161-166.
[Nishii 2005] Nishii, W.; Suzuki, T.; Nakada, M.; Kim, Y.T.; Muramatsu, T.; Takahashi, K. Cleavage mechanism of ATP-dependent Lon protease toward ribosomal S2 protein (2005), FEBS Lett., 579, 6846-6850.
[Ondrovicova 2005] Ondrovicova, G.; Liu, T.; Singh, K.; Tian, B.; Li, H.; Gakh, O.; Perecko, D.; Janata, J.; Granot, Z.; Orly, J.; Kutejova, E.; Suzuki, C.K. Cleavage site selection within a folded substrate by the ATP-dependent Lon protease (2005), J. Biol. Chem., 280, 25103-25110.
[Ngo 2007] Ngo, J.K.; Davies, K.J. Importance of the lon protease in mitochondrial maintenance and the significance of declining lon in aging (2007), Ann. N. Y. Acad. Sci., 1119, 78-87.
[Cohn 2007] Cohn, M.T.; Ingmer, H.; Mulholland, F.; J?rgensen, K.; Wells, J.M.; Br?ndsted, L. Contribution of conserved ATP-dependent proteases of Campylobacter jejuni to stress tolerance and virulence (2007), Appl. Environ. Microbiol., 73, 7803-7813.
[Vineyard 2006a] Vineyard, D.; Zhang, X.; Lee, I. Transient kinetic experiments demonstrate the existence of a unique catalytic enzyme form in the peptide-stimulated ATPase mechanism of Escherichia coli Lon protease (2006), Biochemistry, 45, 11432-11443.
[Vineyard 2006b] Vineyard, D.; Patterson-Ward, J.; Lee, I. Single-turnover kinetic experiments confirm the existence of high- and low-affinity ATPase sites in Escherichia coli Lon protease (2006), Biochemistry, 45, 4602-4610.
[Frase 2006] Frase, H.; Hudak, J.; Lee, I. Identification of the proteasome inhibitor MG262 as a potent ATP-dependent inhibitor of the Salmonella enterica serovar Typhimurium Lon protease (2006), Biochemistry, 45, 8264-8274.
[Patterson-Ward 2007] Patterson-Ward, J.; Huang, J.; Lee, I. Detection and characterization of two ATP-dependent conformational changes in proteolytically inactive Escherichia coli Lon mutants by stopped flow kinetic techniques (2007), Biochemistry, 46, 13593-13605.
[Frase 2007] Frase, H.; Lee, I. Peptidyl boronates inhibit Salmonella enterica serovar Typhimurium Lon protease by a competitive ATP-dependent mechanism (2007), Biochemistry, 46, 6647-6657.
[Lee 2008] Lee, I.; Suzuki, C.K. Functional mechanics of the ATP-dependent Lon protease- lessons from endogenous protein and synthetic peptide substrates (2008), Biochim. Biophys. Acta, 1784, 727-735.
[Kuroda 2006] Kuroda, A. A polyphosphate-lon protease complex in the adaptation of Escherichia coli to amino acid starvation (2006), Biosci. Biotechnol. Biochem., 70, 325-331.
[Bertani 2007] Bertani, I.; Rampioni, G.; Leoni, L.; Venturi, V. The Pseudomonas putida Lon protease is involved in N-acyl homoserine lactone quorum sensing regulation (2007), BMC Microbiol., 7, 71.
[Choy 2007] Choy, J.S.; Aung, L.L.; Karzai, A.W. Lon protease degrades transfer-messenger RNA-tagged proteins (2007), J. Bacteriol., 189, 6564-6571.
[Omi 2008] Omi, S.; Nakata, R.; Okamura-Ikeda, K.; Konishi, H.; Taniguchi, H. Contribution of peroxisome-specific isoform of Lon protease in sorting PTS1 proteins to peroxisomes (2008), J. Biochem., 143, 649-660.
[Lu 2007] Lu, B.; Yadav, S.; Shah, P.G.; Liu, T.; Tian, B.; Pukszta, S.; Villaluna, N.; Kutejova, E.; Newlon, C.S.; Santos, J.H.; Suzuki, C.K. Roles for the human ATP-dependent Lon protease in mitochondrial DNA maintenance (2007), J. Biol. Chem., 282, 17363-17374.
[Lee 2006b] Lee, I.; Berdis, A.J.; Suzuki, C.K. Recent developments in the mechanistic enzymology of the ATP-dependent Lon protease from Escherichia coli: highlights from kinetic studies (2006), Mol. Biosyst., 2, 477-483.
[Granot 2007] Granot, Z.; Kobiler, O.; Melamed-Book, N.; Eimerl, S.; Bahat, A.; Lu, B.; Braun, S.; Maurizi, M.R.; Suzuki, C.K.; Oppenheim, A.B.; Orly, J. Turnover of mitochondrial steroidogenic acute regulatory (StAR) protein by Lon protease: the unexpected effect of proteasome inhibitors (2007), Mol. Endocrinol., 21, 2164-2177.
[Rotanova 2006] Rotanova, T.V.; Botos, I.; Melnikov, E.E.; Rasulova, F.; Gustchina, A.; Maurizi, M.R.; Wlodawer, A. Slicing a protease: structural features of the ATP-dependent Lon proteases gleaned from investigations of isolated domains (2006), Protein Sci., 15, 1815-1828.
[Tsilibaris 2006] Tsilibaris, V.; Maenhaut-Michel, G.; Van Melderen, L. Biological roles of the Lon ATP-dependent protease (2006), Res. Microbiol., 157, 701-713.
[Takaya 2008] Takaya, A.; Tabuchi, F.; Tsuchiya, H.; Isogai, E.; Yamamoto, T. Negative regulation of quorum-sensing systems in Pseudomonas aeruginosa by ATP-dependent Lon protease (2008), J. Bacteriol., 190, 4181-4188.
[Patterson-Ward 2009] Patterson-Ward, J.; Tedesco, J.; Hudak, J.; Fishovitz, J.; Becker, J.; Frase, H.; McNamara, K.; Lee, I. Utilization of synthetic peptides to evaluate the importance of substrate interaction at the proteolytic site of Escherichia coli Lon protease (2009), Biochim. Biophys. Acta, 1794, 1355-1363.
[Gur 2008] Gur, E.; Sauer, R.T. Recognition of misfolded proteins by Lon, a AAA(+) protease (2008), Genes Dev., 22, 2267-2277.
[Griffith 2009] Griffith, K.L.; Fitzpatrick, M.M.; Keen, E.F.; Wolf, R.E. Two functions of the C-terminal domain of Escherichia coli Rob: Mediating sequestration-dispersal as a novel off-on switch for regulating Robs activity as a transcription activator and preventing degradation of Rob by Lon protease (2009), J. Mol. Biol., 388, 415-430.
[Bayot 2010] Bayot, A.; Gareil, M.; Rogowska-Wrzesinska, A.; Roepstorff, P.; Friguet, B.; Bulteau, A.L. Identification of novel oxidized protein substrates and physiological partners of the mitochondrial ATP-dependent Lon-like protease Pim1 (2010), J. Biol. Chem., 285, 11445-11457.
[Bissonnette 2010] Bissonnette, S.A.; Rivera-Rivera, I.; Sauer, R.T.; Baker, T.A. The IbpA and IbpB small heat-shock proteins are substrates of the AAA+ Lon protease (2010), Mol. Microbiol., 75, 1539-1549.
[Coleman 2009] Coleman, J.L.; Katona, L.I.; Kuhlow, C.; Toledo, A.; Okan, N.A.; Tokarz, R.; Benach, J.L. Evidence that two ATP-dependent (Lon) proteases in Borrelia burgdorferi serve different functions (2009), PLoS Pathog., 5, e1000676.
[Gur 2009] Gur, E.; Sauer, R.T. Degrons in protein substrates program the speed and operating efficiency of the AAA+ Lon proteolytic machine (2009), Proc. Natl. Acad. Sci. USA, 106, 18503-18508.
[Garcia-Nafria 2010] Garcia-Nafria, J.; Ondrovicova, G.; Blagova, E.; Levdikov, V.M.; Bauer, J.A.; Suzuki, C.K.; Kutejova, E.; Wilkinson, A.J.; Wilson, K.S. Structure of the catalytic domain of the human mitochondrial Lon protease: proposed relation of oligomer formation and activity (2010), Protein Sci., 19, 987-999.
[Fishovitz 2011] Fishovitz, J.; Li, M.; Frase, H.; Hudak, J.; Craig, S.; Ko, K.; Berdis, A.J.; Suzuki, C.K.; Lee, I. Active-site-directed chemical tools for profiling mitochondrial Lon protease (2011), ACS Chem. Biol., 6, 781-788.
[Gur 2012] Gur, E.; Vishkautzan, M.; Sauer, R. Protein unfolding and degradation by the AAA+ Lon protease (2012), Protein Sci., 21, 268-278.
[Andrianova 2014] Andrianova, A.; Kudzhaev, A.; Serova, O.; Dergousova, N.; Rotanova, T. Role of alpha-helical domains in functioning of ATP-dependent Lon protease of Escherichia coli (2014), Russ. J. Bioorg. Chem., 40, 620-627.
[Pei 2016] Pei, J.; Yan, J.; Jiang, Y. Characterization of the ATP-dependent Lon-like protease in Methanobrevibacter smithii (2016), Archaea, 2016, 5759765 .
[Fishovitz 2017] Fishovitz, J.; Sha, Z.; Chilakala, S.; Cheng, I.; Xu, Y.; Lee, I. Utilization of mechanistic enzymology to evaluate the significance of ADP binding to human Lon protease (2017), Front. Mol. Biosci., 4, 47 .
[Zhou 2018] Zhou, X.; Teper, D.; Andrade, M.O.; Zhang, T.; Chen, S.; Song, W.Y.; Wang, N. A phosphorylation switch on Lon protease regulates bacterial type III secretion system in host (2018), mBio, 9, e02146-17 .
[Brown 2018] Brown, B.L.; Vieux, E.F.; Kalastavadi, T.; Kim, S.; Chen, J.Z.; Baker, T.A. N domain of the Lon AAA+ protease controls assembly and substrate choice (2018), Protein Sci., 28, 1239-1251 .
[Arends 2018] Arends, J.; Griego, M.; Thomanek, N.; Lindemann, C.; Kutscher, B.; Meyer, H.E.; Narberhaus, F. An integrated proteomic approach uncovers novel substrates and functions of the Lon protease in Escherichia coli (2018), Proteomics, 18, e1800080 .
[Kunova 2017] Kunova, N.; Ondrovicova, G.; Bauer, J.A.; Bellova, J.; Ambro, L.; Martinakova, L.; Kotrasova, V.; Kutejova, E.; Pevala, V. The role of Lon-mediated proteolysis in the dynamics of mitochondrial nucleic acid-protein complexes (2017), Sci. Rep., 7, 631 .
[Sivertsson 2019] Sivertsson, E.M.; Jackson, S.E.; Itzhaki, L.S. The AAA+ protease ClpXP can easily degrade a 31 and a 52-knotted protein (2019), Sci. Rep., 9, 2421 .
[Su 2016] Su, S.C.; Lin, C.C.; Tai, H.C.; Chang, M.Y.; Ho, M.R.; Babu, C.S.; Liao, J.H.; Wu, S.H.; Chang, Y.C.; Lim, C.; Chang, C.I. Structural basis for the magnesium-dependent activation and hexamerization of the Lon AAA+ protease (2016), Structure, 24, 676-686 .